RHEA:23648: dTDP-6-deoxy-L-talose 4-dehydrogenase

Enzyme classification: EC 1.1.1.134, dTDP-6-deoxy-L-talose 4-dehydrogenase; EC 1.1.1.344, dTDP-6-deoxy-L-talose 4-dehydrogenase [NAD(P)(+)]
Equation: dTDP-6-deoxy-beta-L-talose + NADP(+) = dTDP-4-dehydro-beta-L-rhamnose + NADPH + H(+)
Left side:
- dTDP-6-deoxy-beta-L-talose [dTDP-6-deoxy-β-L-talose(2−)]: CHEBI:68576; formula C16H24N2O15P2, charge -2; SMILES Cc1cn([C@H]2C[C@H](O)[C@@H](COP(=O)([O-])OP(=O)([O-])O[C@H]3O[C@@H](C)[C@@H](O)[C@@H](O)[C@H]3O)O2)c(=O)[nH]c1=O
- NADP(+) [NADP(3−)]: CHEBI:58349; formula C21H25N7O17P3, charge -3; SMILES NC(=O)c1ccc[n+]([C@@H]2O[C@H](COP(=O)([O-])OP(=O)([O-])OC[C@H]3O[C@@H](n4cnc5c(N)ncnc54)[C@H](OP(=O)([O-])[O-])[C@@H]3O)[C@@H](O)[C@H]2O)c1
Right side:
- dTDP-4-dehydro-beta-L-rhamnose [dTDP-4-dehydro-β-L-rhamnose(2−)]: CHEBI:62830; formula C16H22N2O15P2, charge -2; SMILES Cc1cn([C@H]2C[C@H](O)[C@@H](COP(=O)([O-])OP(=O)([O-])O[C@H]3O[C@@H](C)C(=O)[C@@H](O)[C@H]3O)O2)c(=O)[nH]c1=O
- NADPH [NADPH(4−)]: CHEBI:57783; formula C21H26N7O17P3, charge -4; SMILES NC(=O)C1=CN([C@@H]2O[C@H](COP(=O)([O-])OP(=O)([O-])OC[C@H]3O[C@@H](n4cnc5c(N)ncnc54)[C@H](OP(=O)([O-])[O-])[C@@H]3O)[C@@H](O)[C@H]2O)C=CC1
- H(+) [hydron]: CHEBI:15378; formula H, charge 1; SMILES [H+]
Reaction SMILES (left to right): CC1=CN([C@H]2C[C@H](O)[C@@H](COP(=O)([O-])OP(=O)([O-])O[C@H]3O[C@@H](C)[C@@H](O)[C@@H](O)[C@H]3O)O2)C(=O)NC1=O.NC(=O)C1=CC=C[N+]([C@@H]2O[C@H](COP(=O)([O-])OP(=O)([O-])OC[C@H]3O[C@@H](N4C=NC5=C4N=CN=C5N)[C@H](OP(=O)([O-])[O-])[C@@H]3O)[C@@H](O)[C@H]2O)=C1>>CC1=CN([C@H]2C[C@H](O)[C@@H](COP(=O)([O-])OP(=O)([O-])O[C@H]3O[C@@H](C)C(=O)[C@@H](O)[C@H]3O)O2)C(=O)NC1=O.NC(=O)C1=CN([C@@H]2O[C@H](COP(=O)([O-])OP(=O)([O-])OC[C@H]3O[C@@H](N4C=NC5=C4N=CN=C5N)[C@H](OP(=O)([O-])[O-])[C@@H]3O)[C@@H](O)[C@H]2O)C=CC1.[H+]
Status: approved, chemically balanced.
Gene Ontology function: GO:0047003 dTDP-6-deoxy-L-talose 4-dehydrogenase activity
Cross-references: MetaCyc 1.1.1.134-RXN; MetaCyc RXN-14184; KEGG R02776

Enzymes curated in Swiss-Prot (1 proteins, 1 organisms):
- Kitasatospora kifunensis (Streptomyces kifunensis): tal, dTDP-6-deoxy-L-talose 4-dehydrogenase (NAD(P)(+)) (E5F146; experimental; PMID:20667525)

Literature: PMID:20667525, PMID:4199258
